Compound: 1D-myo-Inositol 1,2,6-trisphosphate
KEGG compound C22852

## Properties
- Formula: C6H15O15P3
- Exact mass: 419.9624
- Mol weight: 420.10

## Reactions
- 1D-myo-Inositol 1,2,5,6-tetrakisphosphate + H2O <=> 1D-myo-Inositol 1,2,6-trisphosphate + Orthophosphate (R13244, EC 3.1.3.62)
- 1D-myo-Inositol 1,2,6-trisphosphate + H2O <=> 1D-myo-Inositol 1,2-bisphosphate + Orthophosphate (R13245, EC 3.1.3.62)

## Cross-references
- PubChem: 497620205
